gpm6ab (ZFIN:ZDB-GENE-030710-8)
GO-CAM causal activity model. Organism: Danio rerio.

Annotated activities:
- gpm6ab acts causally upstream of or within neuron projection development [PMID 22028883]
- gpm6ab acts causally upstream of or within regulation of filopodium assembly [PMID 22028883]